MNXR167257: reaction in the MetaNetX namespace

Reaction: 2-methylsulfanyl-N(6)-dimethylallyladenosine(37) in tRNA + S-adenosyl-L-homocysteine = 2-thio-N(6)-dimethylallyladenosine(37) in tRNA + S-adenosyl-L-methionine
Not balanced or not checked.
Compounds:
- 2-methylsulfanyl-N(6)-dimethylallyladenosine(37) in tRNA (MNXM1090080; rheaG:10376)
- S-adenosyl-L-homocysteine (MNXM1102167; chebi:57856), C14H20N6O5S, charge 0, SMILES NC1=NC=NC2=C1N=CN2[C@@H]1O[C@H](CSCC[C@H]([NH3+])C(=O)[O-])[C@@H](O)[C@H]1O
- 2-thio-N(6)-dimethylallyladenosine(37) in tRNA (MNXM1090081; rheaG:10377)
- S-adenosyl-L-methionine (MNXM1363767; chebi:59789), C15H23N6O5S, charge 1, SMILES C[S+](CC[C@H]([NH3+])C(=O)[O-])C[C@H]1O[C@@H](N2C=NC3=C2N=CN=C3N)[C@H](O)[C@@H]1O

The same reaction in each source database:
- Rhea 37063: 2-thio-N(6)-dimethylallyladenosine(37) in tRNA + S-adenosyl-L-methionine = 2-methylsulfanyl-N(6)-dimethylallyladenosine(37) in tRNA + S-adenosyl-L-homocysteine + H(+)
